RHEA:50284: (14S,15R)-epoxy-(5Z,8Z,11Z)-eicosatrienoate + O2 = (12S)-hydroperoxy-(14S,15R)-epoxy-(5Z,8Z,10E)-eicosatrienoate

Left side:
- (14S,15R)-epoxy-(5Z,8Z,11Z)-eicosatrienoate [(14S,15R)-EET(1−)]: CHEBI:131964; formula C20H31O3, charge -1; SMILES CCCCC[C@H]1O[C@H]1C/C=C\C/C=C\C/C=C\CCCC(=O)[O-]
- O2 [dioxygen]: CHEBI:15379; formula O2, charge 0; SMILES O=O
Right side:
- (12S)-hydroperoxy-(14S,15R)-epoxy-(5Z,8Z,10E)-eicosatrienoate [(12S)-hydroperoxy-(14S,15R)-epoxy-(5Z,8Z,10E)-icosatrienoate]: CHEBI:132065; formula C20H31O5, charge -1; SMILES CCCCC[C@H]1O[C@H]1C[C@@H](/C=C/C=C\C/C=C\CCCC(=O)[O-])OO
Reaction SMILES (left to right): CCCCC[C@H]1O[C@H]1C/C=C\C/C=C\C/C=C\CCCC(=O)[O-].O=O>>CCCCC[C@H]1O[C@H]1C[C@@H](/C=C/C=C\C/C=C\CCCC(=O)[O-])OO
Status: approved, chemically balanced.

Enzymes curated in Swiss-Prot (10 proteins, 7 organisms):
- Homo sapiens (Human): ALOX15, Polyunsaturated fatty acid lipoxygenase ALOX15 (P16050; physiological direction left-to-right; experimental; PMID:25293588); ALOX12, Polyunsaturated fatty acid lipoxygenase ALOX12 (P18054; physiological direction left-to-right; by similarity)
- Mus musculus (Mouse): Alox15, Polyunsaturated fatty acid lipoxygenase ALOX15 (P39654; physiological direction left-to-right; by similarity); Alox12, Polyunsaturated fatty acid lipoxygenase ALOX12 (P39655; physiological direction left-to-right; experimental; PMID:25293588)
- Bos taurus (Bovine): ALOX15, Polyunsaturated fatty acid lipoxygenase ALOX15 (P27479; physiological direction left-to-right; by similarity)
- Oryctolagus cuniculus (Rabbit): ALOX15, Polyunsaturated fatty acid lipoxygenase ALOX15 (P12530; physiological direction left-to-right; by similarity)
- Pongo abelii (Sumatran orangutan) (Pongo pygmaeus abelii): ALOX15, Polyunsaturated fatty acid lipoxygenase ALOX15 (Q5RBE8; physiological direction left-to-right; by similarity)
- Rattus norvegicus (Rat): Alox12, Polyunsaturated fatty acid lipoxygenase ALOX12 (F1LQ70; physiological direction left-to-right; by similarity); Alox15, Polyunsaturated fatty acid lipoxygenase ALOX15 (Q02759; physiological direction left-to-right; by similarity)
- Sus scrofa (Pig): ALOX15, Polyunsaturated fatty acid lipoxygenase ALOX15 (P16469; physiological direction left-to-right; by similarity)

Literature: PMID:25293588
